MNXR204048: reaction in the MetaNetX namespace

Reaction: 6-beta-OH-gliclazide-glucuronide (MNXM1560296) [side 1] + H(+) (MNXM1) [side 2] + ADP (MNXM40333) [side 2] + phosphate (MNXM9) [side 2] = 6-beta-OH-gliclazide-glucuronide (MNXM1560296) [side 2] + ATP (MNXM3) [side 2] + H2O (WATER) [side 2]
Mass and charge balanced. Transport between compartments.

The same reaction in each source database:
- VMH 6BHGLZGLCABCt: Water [cytosol] + ATP [cytosol] + 6-beta-OH-gliclazide-glucuronide [cytosol] => h [cytosol] + ADP [cytosol] + hydrogenphosphate [cytosol] + 6-beta-OH-gliclazide-glucuronide [extracellular]
